Organism: Escherichia coli K-12 MG1655
General function: cellular iron ion homeostasis

## Gene Ontology
Function: cellular iron ion homeostasis; cytoplasm; ferric iron binding

Protein: Bacterial non-heme ferritin-like protein (ftnB, b1902, UniProt P0A9A2)